DPL1 (SGD:S000002702)
GO-CAM causal activity model. Organism: Saccharomyces cerevisiae S288C.

Annotated activities:
- DPL1 acts in cellular response to starvation [PMID 10329480]
- DPL1 acts in calcium-mediated signaling [PMID 11278643]
- DPL1 acts in sphingolipid metabolic process [PMID 9334171]
- DPL1 has sphinganine-1-phosphate aldolase activity [PMID 9334171]
Other statements:
- DPL1 (located in cortical endoplasmic reticulum) [PMID 18487605]
- DPL1 (located in endoplasmic reticulum) [PMID 14562095]
- DPL1 (located in perinuclear endoplasmic reticulum) [PMID 18487605]